Drug: Tolpyrramide (USAN/INN)
KEGG drug D06186

[Properties]
  Formula: C12H16N2O3S
  Exact mass: 268.0882
  Mol weight: 268.33

[Efficacy]
  Antidiabetic

[Class]
  Antidiabetic agent
  DG01508  Sulfonylurea receptor agonist
  DG01734  Sulfonylurea
  DG02044  Hypoglycemic agent
  DG01734  Sulfonylurea

[Classification]
  Drug groups > Antidiabetic agent > DG01508  Sulfonylurea receptor agonist > DG01734  Sulfonylurea
  Drug groups > Antidiabetic agent > DG02044  Hypoglycemic agent > DG01734  Sulfonylurea

[Cross-references]
  CAS: 5588-38-5
  PubChem: 47207844
  ChEBI: 177526
  LigandBox: D06186
  J-GLOBAL: J8.017I
